(S)-N-Methylcoclaurine (cpd03081) in ModelSEED biochemistry

formula C18H22NO3, charge 1, mass 299.0; SMILES COc1cc2c(cc1O)[C@H](Cc1ccc(O)cc1)[NH+](C)CC2; InChIKey BOKVLBSSPUTWLV-INIZCTEOSA-O

Synonyms: (1S)-7-hydroxy-1-(4-hydroxybenzyl)-6-methoxy-2-methyl-1,2,3,4-tetrahydroisoquinolinium; (S)-1,2,3,4-tetrahydro-1-[ (4-hydroxyphenyl)methyl ]-6-methoxy-2-methyl -7-isoquinolinol; (S)-1,2,3,4-Tetrahydro-1-[(4-hydroxyphenyl)methyl]-6-methoxy-2- methyl-7-isoquinolinol; (S)-1,2,3,4-Tetrahydro-1-[(4-hydroxyphenyl)methyl]-6-methoxy-2-methyl-7-isoquinolinol; (S)-N-methylcoclaurinium cation

KEGG C05176; MetaCyc S-N-METHYLCOCLAURINE; ChEBI 57993

Formed in:
- S-Adenosyl-L-methionine + (S)-Coclaurine <=> S-Adenosyl-homocysteine + H+ + (S)-N-Methylcoclaurine (rxn03208, EC 2.1.1.115, 2.1.1.140)
- S-Adenosyl-L-methionine + Coclaurine <=> S-Adenosyl-homocysteine + H+ + (S)-N-Methylcoclaurine (rxn17413, EC 2.1.1.140)
Consumed in:
- O2 + 2 H+ + (S)-N-Methylcoclaurine => H2O + (S)-3'-Hydroxy-N-methylcoclaurine (rxn03209, EC 1.14.18.1)
- NADPH + O2 + H+ + (S)-N-Methylcoclaurine + (R)-N-Methylcoclaurine => 2 H2O + NADP + Berbamunine (rxn03210, EC 1.14.21.3)
- NADPH + O2 + H+ + (S)-N-Methylcoclaurine => H2O + NADP + (S)-3'-Hydroxy-N-methylcoclaurine (rxn03997, EC 1.14.13.71)
- O2 + (S)-N-Methylcoclaurine + AH2 <=> H2O + (S)-3'-Hydroxy-N-methylcoclaurine + A (rxn11615, EC 1.14.18.1)
- (S)-N-Methylcoclaurine + (R)-N-Methylcoclaurine <=> Tubocurarine (rxn12104)
- 2 (S)-N-Methylcoclaurine <=> Tetrandrine (rxn12105)
- O2 + (S)-N-Methylcoclaurine + Reduced flavin <=> H2O + H+ + (S)-3'-Hydroxy-N-methylcoclaurine + Flavin (rxn46086, EC 1.14.14.102)
- O2 + (S)-N-Methylcoclaurine + (R)-N-Methylcoclaurine + Reduced flavin <=> 2 H2O + H+ + Berbamunine + Flavin (rxn46839, EC 1.14.19.66)
- O2 + (S)-N-Methylcoclaurine + reduced [NADPH--hemoprotein reductase] <=> H2O + H+ + (S)-3'-Hydroxy-N-methylcoclaurine + oxidized [NADPH--hemoprotein reductase] (rxn49083)
- O2 + (S)-N-Methylcoclaurine + (R)-N-Methylcoclaurine + reduced [NADPH--hemoprotein reductase] <=> 2 H2O + H+ + Berbamunine + oxidized [NADPH--hemoprotein reductase] (rxn49556)